An enzyme

Reaction:
* (1) methylcob(III)alamin + [this enzyme] + glutathione = cob(I)alamin-[this enzyme] + an S-methyl glutathione
* (2) adenosylcob(III)alamin + [this enzyme] + glutathione = cob(I)alamin-[this enzyme] + S-adenosyl glutathione

Substrates:
* methylcob(III)alamin; [this enzyme]; glutathione; adenosylcob(III)alamin

Products:
* cob(I)alamin-[this enzyme]; S-methyl glutathione; S-adenosyl glutathione

Name of this enzyme: alkylcobalamin dealkylase
EC 2.5.1.151
Class: Transferases > Transferring alkyl or aryl groups, other than methyl groups > Transferring alkyl or aryl groups, other than methyl groups (only sub-subclass identified to date)
Systematic name: methylcobalamin:glutathione S-methyltransferase
Also called: MMACHC (gene name); alkylcobalamin:glutathione S-alkyltransferase; alkylcobalamin reductase

Comment:
* This mammalian enzyme, which is cytosolic, can bind internalized methylcob(III)alamin and adenosylcob(III)alamin and process them to cob(I)alamin using the thiolate of glutathione for nucleophilic displacement. The product remains bound to the protein, and, following its oxidation to cob(II)alamin, is transferred by the enzyme, together with its interacting partner MMADHC, directly to downstream enzymes involved in adenosylcob(III)alamin and methylcob(III)alamin biosynthesis. In addition to its dealkylase function, the enzyme also catalyse an entirely different decyanase reaction with cyanocob(III)alamin (cf. EC 1.16.1.6, cyanocobalamin reductase).

Orthologs:
* cyanocobalamin reductase (cyanide-eliminating) / alkylcobalamin dealkylase (MMACHC, K14618): human MMACHC

History:
* EC 2.5.1.151 created 2018, modified 2021

References:
* Hannibal L et al. Processing of alkylcobalamins in mammalian cells: A role for the MMACHC (cblC) gene product. Mol Genet Metab 97:260-6 (2009) PMID:19447654
* Kim J et al. A human vitamin B12 trafficking protein uses glutathione transferase activity for processing alkylcobalamins. J Biol Chem 284:33418-24 (2009) PMID:19801555
* Koutmos M et al. Structural basis of multifunctionality in a vitamin B12-processing enzyme. J Biol Chem 286:29780-7 (2011) PMID:21697092
